Organism: Homo sapiens

Steps in order, forming a cycle whose starting point here is arbitrary:

(1) BCKDHA:BCKDHB tetramer decarboxylates KIC, KMVA, KIV
BCAAs + Lipo-K105-DBT + H+ → CO2 + BCAA-lipoH2-K105-DBT
Compartment: mitochondrial matrix
Catalyst: BCKDH, oxidoreductase activity, acting on the aldehyde or oxo group of donors, disulfide as acceptor (active unit: BCKDHA:BCKDHB tetramer) (EC 1.2.4)
The E1 subunit of the mitochondrial branched-chain alpha-ketoacid dehydrogenase (BKCDH) complex consists of a tetramer of BCKDHA and BCKDHB dimers. It catalyzes the decarboxylation of alpha-ketoisocaproate (KIC), alpha-keto-beta-methylvalerate (KMVA), or alpha-ketoisovalerate (KIV), at the same time transferring the resulting isovaleryl, alpha-methylbutyryl, or isobutyryl groups onto the lipoyl moiety of the E2 component (DBT) which gets reduced in the process. The tetramer binds two thiamin diphosphate molecules and four K+ ions as cofactors (AEvarsson et al., 2000).
Where:
  BCAAs = any of KIC, KMVA, KIV
  KIC = 4-methyl-2-oxopentanoate
  KMVA = (S)-3-methyl-2-oxovalerate
  KIV = 3-methyl-2-oxobutanoate
  Lipo-K105-DBT: with N6-lipoyl-L-lysine at 105
  BCAA-lipoH2-K105-DBT = any of 2-Methylbutyryl-lipoH2-K105-DBT, Isobutyryl-lipoH2-K105-DBT, Isovaleryl-lipoH2-K105-DBT
  2-Methylbutyryl-lipoH2-K105-DBT: with N6-lipoyl-L-lysine at 105
  Isobutyryl-lipoH2-K105-DBT: with N6-lipoyl-L-lysine at 105
  Isovaleryl-lipoH2-K105-DBT: with N6-lipoyl-L-lysine at 105
  BCKDH = complex of 6 DLD dimer:2xFAD, 12 BCKDHA:BCKDHB tetramer, 24 Lipo-K105-DBT
  DLD dimer:2xFAD = complex of 2 DLD, 2 FAD
  BCKDHA:BCKDHB tetramer = complex of 2 BCKDHA, 2 BCKDHB, 2 TDP, 4 K+
  TDP = thiamine(1+) diphosphate(3-)
PMID: 10745006
Follows, from another pathway: 2-oxoglutarate + L-valine => 3-methyl-2-oxobutanoate + L-glutamate; leu, ile, or val + alpha-ketoglutarate <=> a-ketoisocaproate, a-keto-b-methylvalerate, or a-ketoisovalerate + glutamate [BCAT2]; PPM1K dephosphorylates p-BCKDH
Leads to: step 2

(2) DBT transfers BCAA to CoA
CoA + BCAA-lipoH2-K105-DBT → LipoH2-K105-DBT + BCAA-CoAs
Compartment: mitochondrial matrix
Catalyst: BCKDH, acyltransferase activity, transferring groups other than amino-acyl groups (active unit: Lipo-K105-DBT) (EC 2.3.1)
Lipoamide acyltransferase E2 component (DBT) of branched-chain alpha-keto acid dehydrogenase complex (BCKDH) transfers the isovaleryl, alpha-methylbutyryl, or isobutyryl groups bound to one of its N6-dihydrolipoyllysine residues onto the substrate CoA (Billington et al., 2022). Due to its homology with other E2 subunits like DLST and DLAT, DBT is likely to form the BCKDH complex core of eight E2 trimers.
Where:
  CoA = coenzyme A(4-)
  LipoH2-K105-DBT: with N6-lipoyl-L-lysine at 105
  BCAA-CoAs = any of 2MBUT-CoA, ISB-CoA, ISV-CoA
  2MBUT-CoA = (R)-2-methylbutanoyl-CoA(4-)
  ISB-CoA = isobutyryl-CoA(4-)
  ISV-CoA = isovaleryl-CoA(4-)
PMID: 35799415
Follows, from another pathway: PPM1K dephosphorylates p-BCKDH
Leads to: step 3
Leads on, in another pathway, to: isobutyryl-CoA + FAD => methacrylyl-CoA + FADH2; isovaleryl-CoA + FAD => beta-methylcrotonyl-CoA + FADH2; GLYAT transfers ISB to glycine; alpha-methylbutyryl-CoA + FAD => tiglyl-CoA + FADH2; CRAT transfers ISB to CAR

(3) DLD dimer dehydrogenates dihydrolipoyl
NAD + LipoH2-K105-DBT → NADH + Lipo-K105-DBT + H+
Compartment: mitochondrial matrix
Catalyst: BCKDH, dihydrolipoyl dehydrogenase (NADH) activity (active unit: DLD dimer:2xFAD) (EC 1.8.1.4)
Dihydrolipoyl dehydrogenase (DLD), the E3 component of the branched-chain alpha-keto acid dehydrogenase complex (BCKDH), forms a homodimer that catalyzes the dehydrogenation of dihydrolipoyllysine residues by producing NADH from NAD+, with the help of the FAD cofactor (Brautigam et al., 2005). This reaction, in a side reaction not annotated here, is the main source of reactive oxygen species (ROS) in mitochondria (Ambrus et al., 2015). Deficiency of DLD activity due to mutations is a rare genetic disease characterized by neonatal lactic acidosis due to lack of pyruvate dehydrogenase activity, although symptoms of BCKDH deficiency may also be present (DLDD; MIM:246900; see Wongkittichote et al., 2023; reviewed in Ambrus & Adam-Viz, 2017).
PMID: 26456061, 37701333, 28579060, 15946682
Follows, from another pathway: PPM1K dephosphorylates p-BCKDH
Leads to: step 1

Genes (4): BCKDHA, BCKDHB, DBT, DLD

These steps make up the pathway: BCKDH synthesizes BCAA-CoA from KIC, KMVA, KIV
Reactome R-HSA-9859138

Parent pathway: Branched-chain amino acid catabolism

The mitochondrial branched-chain alpha-ketoacid dehydrogenase (BCKDH) complex catalyzes the reactions of alpha-ketoisocaproate, alpha-keto beta-methylvalerate, or alpha-ketoisovalerate with CoA and NAD+ to form isovaleryl-CoA, alpha-methylbutyryl-CoA, or isobutyryl-CoA, respectively, and CO2 and NADH (Chuang and Shih, 2001). While bovine and microbial BCKD complexes have been characterized most extensively (Reed and Hackert 1990), structural studies of individual components and subcomplexes of human BCKD have confirmed their structures and roles in the overall oxidative decarboxylation process and have related these features to the disruptive effects of mutations on branched-chain amino acid metabolism in vivo: E1a and E1b components (AEvarsson et al., 2000), E2 (Chang et al., 2002), and E3 (DLD) (Brautigam et al., 2005). In addition, structural studies have confirmed the lipoylation of lysine residue 105 in E2 protein (Chang et al., 2002) and the loss of an aminoterminal mitochondrial transport sequence from mature E3 protein (Brautigam et al., 2005). Loss of mitochondrial transport sequences from proteins E1a, E1b, and E2 has been demonstrated by sequence analysis (Wynn et al., 1999). Defects in E1a, E1b, and E2 may cause so-called maple syrup urine disease, with accumulation of the abovementioned amino acids and their corresponding keto acids, leading to encephalopathy and progressive neurodegeneration (MSUD, MIM:248600; reviewed in Xu et al., 2020). Defects in the E3 (DLD) subunit, shared with other ketoacid dehydrogenase complexes, typically present as neonatal lactic acidosis due to lack of pyruvate dehydrogenase activity although symptoms of BCKDH deficiency may also be present.
PMID: 33050626, 11839747, 7918575, 10745006, 15946682, 2188967